A biosynthetic gene cluster
Organism: Monascus aurantiacus (NCBI taxon 225353)
Biosynthetic class: other
Locus: EU309474.1
Annotation: completeness partial, quality questionable.

Genes, in cluster order
- ctnD (ACA34720.1): CtnD
- ctnE (ACA34721.1): CtnE. predicted role: biosynthetic, additional; domain order PKS_KR
- ctnF (ACA34722.1): CtnF
- ctnR1 (ACA34726.1): CtnR1. predicted role: other
- ctnG (ACA34723.1): CtnG
- ctnH (ACA34724.1): CtnH. predicted role: biosynthetic, additional; domain order PKS_KR
- ctnI (ACA34725.1): CtnI. predicted role: biosynthetic, additional; domain order AMP-binding

References: PMID 21956130, doi:10.1002/ptr.6830, PMID 22557053

This cluster makes citrinin (MIBiG BGC0000894).

Compounds
- citrinin: C13H14O5, 250.0841 Da; SMILES C[C@@H]1OC=C2C(O)=C(C(O)=O)C(=O)C(C)=C2[C@H]1C; bioactivity: antitumor, antibacterial at 25.0 µg/mL; database ids pubchem:219203, npatlas:NPA014581